MNXR101178: Lysophospholipase L2 (acyltransferase, 2-acyl-glycerophosphoglycerol, n-C14:1)

Reaction: sn-glycero-3-phospho-(1'-rac-glycerol) + Acyl phosphatidylglycerol (n-C14:1) = Phosphatidylglycerol (ditetradec-7-enoyl, n-C14:1) + 2-Acyl-sn-glycero-3-phosphoglycerol (n-C14:1)
Mass and charge balanced.
Compounds:
- sn-glycero-3-phospho-(1'-rac-glycerol) (MNXM1106891; chebi:84515), C6H14O8P, charge -1, SMILES O=P([O-])(OCC(O)CO)OC[C@H](O)CO
- Acyl phosphatidylglycerol (n-C14:1) (MNXM7019; biggM:apg141), C48H86O11P, charge -1, SMILES CCCCCCC=CCCCCCC(=O)OCC(O)COP(=O)([O-])OCC(COC(=O)CCCCCC=CCCCCCC)OC(=O)CCCCCC=CCCCCCC
- Phosphatidylglycerol (ditetradec-7-enoyl, n-C14:1) (MNXM2029; biggM:pg141), C34H62O10P, charge -1, SMILES CCCCCCC=CCCCCCC(=O)OCC(COP(=O)([O-])OCC(O)CO)OC(=O)CCCCCC=CCCCCCC
- 2-Acyl-sn-glycero-3-phosphoglycerol (n-C14:1) (MNXM3452; biggM:2agpg141), C20H38O9P, charge -1, SMILES CCCCCCC=CCCCCCC(=O)OCC(O)COP(=O)([O-])OCC(O)CO

The same reaction in each source database:
- BiGG LPLIPAL2ATG141 (Lysophospholipase L2 (acyltransferase, 2-acyl-glycerophosphoglycerol, n-C14:1)): Acyl phosphatidylglycerol (n-C14:1) + Glycerophosphoglycerol = 2-Acyl-sn-glycero-3-phosphoglycerol (n-C14:1) + Phosphatidylglycerol (ditetradec-7-enoyl, n-C14:1)
